MNXR206723: reaction in the MetaNetX namespace

Reaction: 3 (5Z,8Z,11Z,14Z)-eicosatetraenoate + 5 superoxide = 3 12-HpETE + 4 H2O
Not balanced or not checked.

The same reaction in each source database:
- VMH RE3452C: 5 h + 3 arachidonate + 5 superoxide => 4 Water + 3 12-peroxy-5Z,8Z,10E,14Z-eicosatetraenoate
